Xylose degradation

Organism: Oryza sativa
Source: Plant Reactome R-OSA-1119451

Parent pathway: Carbohydrate metabolism

xylose degradation
Data source: RiceCyc

Steps in order:

Reaction 1: Xylose isomerase
Reaction: D-xylose -> D-xylulose
Compartment: cytosol
Enzyme or catalyst: xylose isomerase (LOC_OS07G47290) (Os07g0669100), xylose isomerase activity (EC 5.3.1.5)
Where:
  D-xylose = aldehydo-D-xylose
Leads to: step 2

Reaction 2: Xylulokinase
Reaction: ATP + D-xylulose -> ADP + D-xylulose 5-phosphate + H+
Compartment: cytosol
Enzyme or catalyst: xylulokinase, D-xylulokinase activity (EC 2.7.1.17)
Where:
  xylulokinase = any of FGGY family of carbohydrate kinases (LOC_OS07G44660) (Os07g0640200), phosphotransferase (LOC_Os12g43664)

Members (3): LOC_Os12g43664, Os07g0640200, Os07g0669100